Organism: Bacillus subtilis 168
Source: SubtiWiki functional category

Genes and their functions:
- dxs (BSU_24270): biosynthesis of thiamine, MEP pathway of isoprenoid biosynthesis
   product: 1-deoxyxylulose-5-phosphate synthase
   EC: 2.2.1.7
   reaction: D-glyceraldehyde 3-phosphate + H+ + pyruvate => 1-deoxy-D-xylulose 5-phosphate + CO2 (according to UniProt)
   cofactors: TPP [PMID 35988322]
   essential: yes
- tenA (BSU_11650): thiamine salvage
   product: thiaminase II
   EC: 3.5.99.2
   reaction: 4-amino-5-aminomethyl-2-methylpyrimidine + H2O => 4-amino-5-hydroxymethyl-2-methylpyrimidine + NH4+(according to UniProt); H2O + thiamine => 4-amino-5-hydroxymethyl-2-methylpyrimidine + 5-(2-hydroxyethyl)-4-methylthiazole + H+ (according to UniProt)
- tenI (BSU_11660): biosynthesis of thiamine
   product: thiazole tautomerase
   reaction: 2-[(2R,5Z)-2-carboxy-4-methylthiazol-5(2H)-ylidene]ethyl phosphate => 2-(2-carboxy-4-methylthiazol-5-yl)ethyl phosphate (according to UniProt)
- thiC (BSU_08790): biosynthesis of thiamine
   product: 4-amino-5-hydroxymethyl-2-methylpyrimidine phosphate (HMP-P) synthase
   reaction: 5-amino-1-(5-phospho-β-D-ribosyl)imidazole + S-adenosyl-L-methionine => 4-amino-2-methyl-5-(phosphooxymethyl)pyrimidine + 5'-deoxyadenosine + CO + formate + 3 H+ + L-methionine (according to UniProt)
   cofactors: Fe-S cluster [PMID 29292548]
   modification: phosphorylated on Arg-556 [PMID 22517742]; phosphorylated on Ser-565, Ser-586 and Tyr-589 [PMID 20509597]
- thiD (BSU_11710): biosynthesis of thiamine pyrophosphate (TPP)
   product: 4-amino-5-hydroxymethyl-2-methylpyrimidinepyrophosphate kinase
   EC: 2.7.1.49
   reaction: 4-amino-5-hydroxymethyl-2-methylpyrimidine + ATP => 4-amino-2-methyl-5-(phosphooxymethyl)pyrimidine + ADP + H+ (according to UniProt); 4-amino-2-methyl-5-(phosphooxymethyl)pyrimidine + ATP => 4-amino-2-methyl-5-(diphosphooxymethyl)pyrimidine + ADP (according to UniProt)
- thiE (BSU_38290): biosynthesis of thiamine by 4-methyl-5-(beta-hydroxyethyl)thiazole phosphate to yield thiamine phosphate
   product: thiamine-phosphate pyrophosphorylase
   EC: 2.5.1.3
   reaction: 2-[(2R,5Z)-2-carboxy-4-methylthiazol-5(2H)-ylidene]ethyl phosphate + 4-amino-2-methyl-5-(diphosphooxymethyl)pyrimidine + 2 H+ => CO2 + diphosphate + thiamine phosphate (according to UniProt); 2-(2-carboxy-4-methylthiazol-5-yl)ethyl phosphate + 4-amino-2-methyl-5-(diphosphooxymethyl)pyrimidine + 2 H+ => CO2 + diphosphate + thiamine phosphate (according to UniProt); 4-amino-2-methyl-5-(diphosphooxymethyl)pyrimidine + 4-methyl-5-(2-phosphooxyethyl)-thiazole + H+ => diphosphate + thiamine phosphate (according to UniProt)
- thiF (BSU_11700): biosynthesis of thiamine
   reaction: [sulfur-carrier protein ThiS]-C-terminal Gly-Gly + ATP + H+ => [sulfur-carrier protein ThiS]-C-terminal Gly-Gly-AMP + diphosphate (according to UniProt)
- thiG (BSU_11690): biosynthesis of thiamine
   product: thiamin thiazole synthase
   reaction: 1-deoxy-D-xylulose 5-phosphate + 2-iminoacetate + [sulfur-carrier protein ThiS]-C-terminal Gly-NH-CH2-C(O)SH => 2-[(2R,5Z)-2-carboxy-4-methylthiazol-5(2H)-ylidene]ethyl phosphate + [sulfur-carrier protein ThiS]-C-terminal Gly-Gly + 2 H+ + 2 H2O (according to UniProt)
   modification: phosphorylated on ser/ thr/ tyr [PMID 16493705], [PMID 17726680]
   localization: cytoplasm (according to Swiss-Prot)
- thiL (BSU_05900): biosynthesis of thiamine
   product: thiamine-monophosphate kinase
   EC: 2.7.4.16
   reaction: ATP + thiamine phosphate => ADP + thiamine diphosphate (according to UniProt)
- thiM (BSU_38300): biosynthesis of thiamine
   product: hydroxyethylthiazole kinase
   EC: 2.7.1.50
   reaction: 5-(2-hydroxyethyl)-4-methylthiazole + ATP => 4-methyl-5-(2-phosphooxyethyl)-thiazole + ADP + H+ (according to UniProt)
- thiO (BSU_11670): biosynthesis of thiamine
   product: glycine oxidase
   EC: 1.4.3.19
   reaction: glycine + H2O + O2 => glyoxylate + H2O2 + NH4+ (according to UniProt); H2O + N-ethylglycine + O2 => ethylamine + glyoxylate + H2O2 (according to UniProt); H2O + O2 + sarcosine => glyoxylate + H2O2 + methylamine (according to UniProt); D-alanine + H2O + O2 => H2O2 + NH4+ + pyruvate (according to UniProt); glyphosate + H2O + O2 => aminomethylphosphonate + glyoxylate + H+ + H2O2 (according to UniProt)
   cofactors: FAD (according to UniProt)
   modification: FAD [PMID 19751796]
   localization: cytoplasm (according to Swiss-Prot)
- thiS (BSU_11680): biosynthesis of thiamine
   product: sulfur carrier protein
- thiT (BSU_30990): thiamine uptake
   product: S protein of thiamine ECF transporter
   localization: membrane [PMID 18763711]
- thiU (BSU_13240): thiamine uptake
   product: thiamine ECF transporter (binding protein)
   localization: membrane associated (via thiV-thiX) [PMID 16291685]
- thiV (BSU_13230): thiamine uptake
   product: thiamine ECF transporter (membrane protein, thiamine-specific S protein)
   localization: membrane associated [PMID 18763711]
- thiW (BSU_13220): thiamine uptake
   product: thiamine ECF transporter (ATP-binding protein)
   localization: membrane associated (via thiV-thiX) [PMID 16291685]
- thiX (BSU_13210): thiamine uptake
   product: thiamine ECF transporter (membrane-spanning T protein)
   localization: membrane associated [PMID 18763711]
- ylmB (BSU_15350): thiamine salvage
   product: N-formyl-4-amino-5-aminomethyl-2-methylpyrimidine deformylase
   reaction: H2O + N-formyl-4-amino-5-aminomethyl-2-methylpyrimidine => 4-amino-5-aminomethyl-2-methylpyrimidine + formate (according to UniProt)
   cofactors: Binds 2 zinc or cobalt ions per subunit (according to Swiss-Prot)
- yloS (BSU_15800): thiamine salvage
   product: thiamine pyrophosphokinase
   EC: 2.7.6.2
   reaction: ATP + thiamine => AMP + H+ + thiamine diphosphate (according to UniProt)

Category: Biosynthesis/ acquisition of thiamine

Parent categories: Metabolism > Additional metabolic pathways > Biosynthesis of cofactors
